Direct mitochondrial inhibition
Key event 1260, AOP-Wiki

Level of organisation: Molecular
Cell type: eukaryotic cell
Component: process function (MI:0613), object mitochondrion (GO:0005739), action decreased
Downstream events: Increase, Mitochondrial dysfunction

Part of:
- AOP from chemical insult to cell death (AOP 205, as molecular initiating event)